A lipid-related gene of Caenorhabditis elegans (LIPID MAPS Proteome Database).

Function: May play a role in sequestering potentially toxic fatty acids and their peroxidation products, or it may be involved in the maintenance of the impermeable lipid layer of the eggshell. {ECO:0000269 PubMed:10693745}.
Similarity: Belongs to the calycin superfamily. Fatty-acid binding protein (FABP) family. {ECO:0000305}.
Subcellular Location: Secreted {ECO:0000269 PubMed:10693745}. Note=From the hypodermis into the perivitelline fluid of the developing embryo prior to hatching.
Tissue Specificity: First detected in hypodermal precursor cells at the time of gastrulation. From the two-fold stage through to three-fold stages, expression is localized exclusively to hyp-7 but disappears in newly hatched L1s and subsequent developmental stages. Expression from L1 to adult stages is found in a single neuron in the ventral cord with a process into the nerve ring. {ECO:0000269 PubMed:10693745}.
GO function: lipid binding (IEA); transporter activity (IEA)
GO component: extracellular region (IEA)
Domains: Calycin; Calycin-like; Cytosolic fatty-acid binding

Name of this entry: lbp-1, Protein LBP-1 (Caenorhabditis elegans).